MNXR114860: reaction in the MetaNetX namespace

Reaction: (1R,5aS,6R)-4a-Hydroxy-1,4,4a,5,5a,6,9,10a-octahydrophenazine-1,6-dicarboxylate + H2O = 2 (1R,6S)-6-amino-5-oxocyclohex-2-ene-1-carboxylate
Mass and charge balanced.

The same reaction in each source database:
- KEGG R11568: 2 (1R,6S)-6-Amino-5-oxocyclohex-2-ene-1-carboxylate <=> (1R,5aS,6R)-4a-Hydroxy-1,4,4a,5,5a,6,9,10a-octahydrophenazine-1,6-dicarboxylate + H2O
- MetaCyc RXN-17683: 2 (1R,6S)-6-amino-5-oxocyclohex-2-ene-1-carboxylate => (1R,5aS,6R)-4a-hydroxy-1,4,4a,5,5a,6,9,10a-octahydrophenazine-1,6-dicarboxylate + H2O + 2 H+
- ModelSEED rxn41537: 2 (1R,6S)-6-Amino-5-oxocyclohex-2-ene-1-carboxylate = H2O + H+ + (1R,5aS,6R)-4a-hydroxy-1,4,4a,5,5a,6,9,10a-octahydrophenazine-1,6-dicarboxylate
